Proposed model of cell surface and intracellular mGlu5 receptor activation by glutamate
Location-Dependent Signaling of the Group 1 Metabotropic Glutamate Receptor mGlu5. Yuh-Jiin I. Jong, et al. Mol Pharmacol. 2014 Dec;86(6):774-785. PMC4244594, F1

Proposed model of cell surface and intracellular mGlu5 receptor activation by glutamate. Topology of the intracellular mGlu5 receptor is based on ultrastructural, genetic, immunologic, and pharmacologic evidence. Glutamate release from presynaptic vesicles can activate cell surface mGlu5 receptors as well as be taken up postsynaptically via transporters such as excitatory EAAT3. EAAT3 is also present on intracellular membranes including the ER and the outer nuclear membrane, which allows glutamate access to intracellular mGlu5 receptors. Ca2+ within the nuclear envelope is continuous with the ER pool. Like plasma membrane receptors, intracellular mGlu5 receptors couple to the Gq/11/PLC/IP3pathway. DAG, diacylglycerol; EAAT, sodium-dependent excitatory amino acid transporter; Glu, glutamate; IP3R, IP3 receptor.

Automatic matches of the figure's words to Homo sapiens gene names (unchecked): PLCG1, GNA15, PLCB2, PLCZ1, GNA11, PLCD4, GRM5, GNAQ, PLCD3, PLCB1, PLCB4, SLC1A1, PLCG2, PLCB3, GNA14, PLCD1, PLCE1
